Hypohidrotic ectodermal dysplasia
KEGG disease H00651
Category: Congenital malformation

Hypohidrotic ectodermal dysplasia (HED) is a condition characterized by major involvement of ectodermal structures with perturbed formation and maturation of teeth, hair, and sweat glands. HED is caused by defective epithelial-mesenchymal interaction that involves the Ectodysplasin/Edar/Edaradd signaling pathway. Congenital anhidrotic ectodermal dysplasia is a sex-linked disorder characterized by incomplete development of the dermis, resulting in the absence of hair follicles and sweat glands with anodontia in affected males.

Genes:
* (ECTD1) EDA (ectodysplasin A)
* (ECTD10A/10B) EDAR (ectodysplasin A receptor)
* (ECTD11A/11B) EDARADD (EDAR associated via death domain)
* (ECTD12) KDF1 (keratinocyte differentiation factor 1)
* (ECTD15) CST6 (cystatin E/M)
* (ECTD17) LEF1 (lymphoid enhancer binding factor 1)

Pathways:
* NF-kappa B signaling pathway (hsa04064)
* Cytokine-cytokine receptor interaction (hsa04060)

Networks:
* WNT signaling (nt06505)
* TNF signaling (nt06516)

Parent group:
* Ectodermal dysplasia

Subgroups:
* Anhidrotic ectodermal dysplasia

Classification:
* Human diseases in ICD-11 classification > 20 Developmental anomalies > Multiple developmental anomalies or syndromes > LD27  Syndromes with skin or mucosal anomalies as a major feature
* Pathway-based classification of diseases > Signal transduction > nt06505  WNT signaling
* Pathway-based classification of diseases > Signal transduction > nt06516  TNF signaling

Cross-references:
* ICD-11: LD27.0
* MeSH: D053358 D053359 D053360
* OMIM: 305100 129490 224900 614940 614941 617337 618535 621224

References:
* Priolo M. Ectodermal dysplasias: an overview and update of clinical and molecular-functional mechanisms. Am J Med Genet A 149A:2003-13 (2009) PMID:19504607 [description, gene]
* Lamartine J. Towards a new classification of ectodermal dysplasias. Clin Exp Dermatol 28:351-5 (2003) PMID:12823289 [description, gene]
* Kere J et al. X-linked anhidrotic (hypohidrotic) ectodermal dysplasia is caused by mutation in a novel transmembrane protein. Nat Genet 13:409-16 (1996) PMID:8696334 [ECTD1]
* Monreal AW et al. Mutations in the human homologue of mouse dl cause autosomal recessive and dominant hypohidrotic ectodermal dysplasia. Nat Genet 22:366-9 (1999) PMID:10431241 [ECTD10A/10B]
* Bal E et al. Autosomal dominant anhidrotic ectodermal dysplasias at the EDARADD locus. Hum Mutat 28:703-9 (2007) PMID:17354266 [ECTD11A]
* Headon DJ et al. Gene defect in ectodermal dysplasia implicates a death domain adapter in development. Nature 414:913-6 (2001) PMID:11780064 [ECTD11B]
* Shamseldin HE et al. KDF1, encoding keratinocyte differentiation factor 1, is mutated in a multigenerational family with ectodermal dysplasia. Hum Genet 136:99-105 (2017) PMID:27838789 [ECTD12]
* van den Bogaard EHJ et al. Deficiency of the human cysteine protease inhibitor cystatin M/E causes hypotrichosis and dry skin. Genet Med 21:1559-1567 (2019) PMID:30425301 [ECTD15]
* Dufour W et al. Monoallelic and biallelic variants in LEF1 are associated with a new syndrome combining ectodermal dysplasia and limb malformations caused by altered WNT  signaling. Genet Med 24:1708-1721 (2022) PMID:35583550 [ECTD17]
